Organism: Parasynechococcus marenigrum (strain WH8102)

Sub-pathway: L-homocysteine from S-adenosyl-L-homocysteine
Step 1 of 1: Adenosylhomocysteinase, gene ahcY (SYNW0119), UniProt Q7U9Y3, EC 3.13.2.1
  S-adenosyl-L-homocysteine + H2O = L-homocysteine + adenosine [RHEA:21708]
  Cofactors: NAD(+)
  Location: Cytoplasm
  Function: May play a key role in the regulation of the intracellular concentration of adenosylhomocysteine.
  Evidence for the pathway: by sequence model

Pathway: L-homocysteine biosynthesis (amino-acid biosynthesis) in Parasynechococcus marenigrum (strain WH8102).
